MNXR131878: beta-apiosyl-beta-glucosidase

Reaction: beta-D-Apiofuranosyl-(1->6)-D-glucose + 7-Hydroxyisoflavonoid = Dalpatein 7-O-beta-D-apiofuranosyl-(1->6)-beta-D-glucopyranoside + H2O
Not balanced or not checked.
Compounds:
- beta-D-Apiofuranosyl-(1->6)-D-glucose (MNXM1106907; sabiorkM:28593)
- 7-Hydroxyisoflavonoid (MNXM734637; sabiorkM:28594)
- Dalpatein 7-O-beta-D-apiofuranosyl-(1->6)-beta-D-glucopyranoside (MNXM730858; sabiorkM:28595), C29H34O16, charge 0, SMILES COC1=CC2=C(C=C1C1COC3=CC(OC4OC(COC5OCC(O)(OC)C5O)C(O)C(O)C4O)=C(OC)C=C3C1=O)OCO2
- H2O (WATER; mnx:WATER), H2O, charge 0, SMILES [H]O[H]
EC numbers: 3.2.1.161 (beta-apiosyl-beta-glucosidase)

The same reaction in each source database:
- SABIO-RK 13246: H2O + Dalpatein 7-O-beta-D-apiofuranosyl-(1->6)-beta-D-glucopyranoside = beta-D-Apiofuranosyl-(1->6)-D-glucose + 7-Hydroxyisoflavonoid
